EGFR-evoked signaling pathways related to HNSCC invasion to adjacent tissues
Insights into metastatic roadmap of head and neck cancer squamous cell carcinoma based on clinical, histopathological and molecular profiles. Nicholas S. Mastronikolis, et al. Mol Biol Rep. 2024 Apr 29;51(1). PMC11058607, F4

EGFR-evoked signaling pathways related to HNSCC invasion to adjacent tissues. Abbreviations: EGFR, epidermal growth factor receptor; RAS, rat sarcoma virus; RAF, rapidly accelerated fibrosarcoma; MEK, mitogen-activated protein kinase kinase; ERK, extracellular signal-regulated kinase; PI3K, phosphoinositide 3 kinase; AKT, protein kinase B; mTOR, mammalian target of rapamycin. Created with BioRender.com

Candidate Homo sapiens genes, from OCR of the figure and alias matching: EGFR, KRAS, HRAS, NRAS, PIK3CA, PIK3CB, PIK3CD, PIK3CG, PIK3R3, PIK3R4, PIK3R5, PIK3R6, PIK3R1, PIK3R2, ZHX2, ARAF, BRAF, RAF1, MAP2K7, MAP2K1, MAP2K2, EPHB2, MAPK1, MAPK3, AKT1, AKT2, AKT3, MTOR
